glucuronosyltransferase
Rhea reaction RHEA:21032

Enzyme classification: EC 2.4.1.17, glucuronosyltransferase
Equation: glucuronate acceptor + UDP-alpha-D-glucuronate = acceptor beta-D-glucuronoside + UDP + H(+)
Left side:
- glucuronate acceptor: CHEBI:132368; formula HR, charge 0; SMILES *[H]
- UDP-alpha-D-glucuronate [UDP-α-D-glucuronate(3−)]: CHEBI:58052; formula C15H19N2O18P2, charge -3; SMILES O=C([O-])[C@H]1O[C@H](OP(=O)([O-])OP(=O)([O-])OC[C@H]2O[C@@H](n3ccc(=O)[nH]c3=O)[C@H](O)[C@@H]2O)[C@H](O)[C@@H](O)[C@@H]1O
Right side:
- acceptor beta-D-glucuronoside [β-D-glucuronoside(1−)]: CHEBI:132367; formula C6H8O6R, charge -1; SMILES *[C@@H]1O[C@H](C(=O)[O-])[C@@H](O)[C@H](O)[C@H]1O
- UDP [UDP(3−)]: CHEBI:58223; formula C9H11N2O12P2, charge -3; SMILES O=c1ccn([C@@H]2O[C@H](COP(=O)([O-])OP(=O)([O-])[O-])[C@@H](O)[C@H]2O)c(=O)[nH]1
- H(+) [hydron]: CHEBI:15378; formula H, charge 1; SMILES [H+]
Reaction SMILES (left to right): *[H].O=C1C=CN([C@@H]2O[C@H](COP(=O)([O-])OP(=O)([O-])O[C@H]3O[C@H](C(=O)[O-])[C@@H](O)[C@H](O)[C@H]3O)[C@@H](O)[C@H]2O)C(=O)N1>>*[C@@H]1O[C@H](C(=O)[O-])[C@@H](O)[C@H](O)[C@H]1O.O=C1C=CN([C@@H]2O[C@H](COP(=O)([O-])OP(=O)([O-])[O-])[C@@H](O)[C@H]2O)C(=O)N1.[H+]
Status: approved, chemically balanced.
Gene Ontology function: GO:0015020 glucuronosyltransferase activity
Cross-references: MetaCyc UDP-GLUCURONOSYLTRANSFERASE-RXN; KEGG R09428
General form of 11 reaction(s):
- prunetin + UDP-alpha-D-glucuronate = prunetin-C(8)-beta-D-glucuronide + UDP + H(+) (RHEA:63616)
- alcohol glucuronate acceptor + UDP-alpha-D-glucuronate = a beta-D-glucuronoside + UDP + H(+) (RHEA:63692)
- losartan + UDP-alpha-D-glucuronate = losartan-1-N-beta-D-glucuronide + UDP (RHEA:63716)
- losartan + UDP-alpha-D-glucuronate = losartan-2-N-beta-D-glucuronide + UDP (RHEA:63720)
- candesartan + UDP-alpha-D-glucuronate = candesartan-2-N-beta-D-glucuronide + UDP (RHEA:63728)
- zolasartan + UDP-alpha-D-glucuronate = zolarsartan-1-N-beta-D-glucuronide + UDP (RHEA:63744)
- zolasartan + UDP-alpha-D-glucuronate = zolarsartan-2-N-beta-D-glucuronide + UDP (RHEA:63748)
- (4Z,15Z)-bilirubin IXalpha + UDP-alpha-D-glucuronate = (4Z,15Z)-bilirubin IXalpha C12-beta-D-glucuronoside + UDP (RHEA:75099)
- (4Z,15Z)-bilirubin IXalpha + UDP-alpha-D-glucuronate = (4Z,15Z)-bilirubin IXalpha C8-beta-D-glucuronoside + UDP (RHEA:79067)
- (4Z,15Z)-bilirubin IXalpha C8-beta-D-glucuronoside + UDP-alpha-D-glucuronate = (4Z,15Z)-bilirubin IXalpha C8,C12-beta-D-bisglucuronoside + UDP (RHEA:79071)
- (4Z,15Z)-bilirubin IXalpha C12-beta-D-glucuronoside + UDP-alpha-D-glucuronate = (4Z,15Z)-bilirubin IXalpha C8,C12-beta-D-bisglucuronoside + UDP (RHEA:79075)

Enzymes curated in Swiss-Prot (69 proteins, 13 organisms):
- Arabidopsis thaliana (Mouse-ear cress): IPUT1, Inositol phosphorylceramide glucuronosyltransferase 1 (Q8GWB7; experimental; PMID:25122154)
- Homo sapiens (Human): UGT1A9, UDP-glucuronosyltransferase 1A9 (O60656; physiological direction left-to-right; experimental; PMID:12181437, PMID:15231852, PMID:15470161, PMID:15472229, PMID:18004212, PMID:18052087, PMID:18674515, PMID:19545173, PMID:21422672, PMID:38211441); UGT2B11, UDP-glucuronosyltransferase 2B11 (O75310; physiological direction left-to-right; experimental; PMID:8333863, PMID:9169006); UGT2B17, UDP-glucuronosyltransferase 2B17 (O75795; physiological direction left-to-right; experimental; PMID:16595710, PMID:18719240, PMID:19022937, PMID:23288867, PMID:8798464); UGT2B4, UDP-glucuronosyltransferase 2B4 (P06133; physiological direction left-to-right; experimental; PMID:18719240, PMID:23288867); UGT2A1, UDP-glucuronosyltransferase 2A1 (P0DTE4; physiological direction left-to-right; experimental; PMID:10359671, PMID:18719240, PMID:19022937, PMID:19858781, PMID:23288867, PMID:23756265); UGT2A2, UDP-glucuronosyltransferase 2A2 (P0DTE5; physiological direction left-to-right; experimental; PMID:18719240, PMID:19858781, PMID:23288867, PMID:23756265); UGT2B7, UDP-glucuronosyltransferase 2B7 (P16662; physiological direction left-to-right; experimental; PMID:10702251, PMID:15231852, PMID:15470161, PMID:15472229, PMID:17442341, PMID:18674515, PMID:18719240, PMID:19022937, PMID:21422672, PMID:23288867, PMID:23756265, PMID:26220143, PMID:38211441); UGT1A6, UDP-glucuronosyltransferase 1A6 (P19224; physiological direction left-to-right; experimental; PMID:15231852, PMID:21422672); UGT1A1, UDP-glucuronosyltransferase 1A1 (P22309; physiological direction left-to-right; experimental; PMID:12181437, PMID:15231852, PMID:15472229, PMID:18004206, PMID:18004212, PMID:18674515, PMID:18719240, PMID:19830808, PMID:21422672, PMID:23288867, PMID:38211441); UGT1A4, UDP-glucuronosyltransferase 1A4 (P22310; physiological direction left-to-right; experimental; PMID:15231852, PMID:18177842, PMID:24641623); UGT1A3, UDP-glucuronosyltransferase 1A3 (P35503; physiological direction left-to-right; experimental; PMID:18004212, PMID:18674515, PMID:18719240, PMID:21422672, PMID:23288867, PMID:23756265, PMID:24641623); UGT1A5, UDP-glucuronosyltransferase 1A5 (P35504; physiological direction left-to-right; experimental; PMID:18674515); UGT2B10, UDP-glucuronosyltransferase 2B10 (P36537; experimental; PMID:17576790, PMID:17909004, PMID:18238858, PMID:18300939, PMID:20133892, PMID:28803208); UGT2B15, UDP-glucuronosyltransferase 2B15 (P54855; physiological direction left-to-right; experimental; PMID:16595710, PMID:18719240, PMID:23288867, PMID:7835232, PMID:9295060); UGT2A3, UDP-glucuronosyltransferase 2A3 (Q6UWM9; physiological direction left-to-right; experimental; PMID:18523138, PMID:19858781); UGT2B28, UDP-glucuronosyltransferase 2B28 (Q9BY64; physiological direction left-to-right; experimental; PMID:11300766); UGT1A7, UDP-glucuronosyltransferase 1A7 (Q9HAW7; physiological direction left-to-right; experimental; PMID:12181437, PMID:15470161, PMID:18004212, PMID:18052087, PMID:18674515, PMID:18719240, PMID:20610558, PMID:21422672, PMID:23360619, PMID:38211441); UGT1A10, UDP-glucuronosyltransferase 1A10 (Q9HAW8; physiological direction left-to-right; experimental; PMID:15231852, PMID:18052087, PMID:18674515, PMID:18719240, PMID:19545173, PMID:20610558, PMID:21422672, PMID:23288867, PMID:26220143); UGT1A8, UDP-glucuronosyltransferase 1A8 (Q9HAW9; physiological direction left-to-right; experimental; PMID:15472229, PMID:16595710, PMID:18004212, PMID:18052087, PMID:18674515, PMID:18719240, PMID:19545173, PMID:20610558, PMID:23288867, PMID:21422672)
- Mus musculus (Mouse): Ugt2b17, UDP-glucuronosyltransferase 2B17 (P17717; physiological direction left-to-right; by similarity); Ugt1a2, UDP-glucuronosyltransferase 1-2 (P70691); Ugt1a9, UDP-glucuronosyltransferase 1A9 (Q62452; physiological direction left-to-right; by similarity); Ugt1a1, UDP-glucuronosyltransferase 1A1 (Q63886; physiological direction left-to-right; by similarity); Ugt1a6, UDP-glucuronosyltransferase 1A6 (Q64435; physiological direction left-to-right; experimental; PMID:8068691); Ugt2a2, UDP-glucuronosyltransferase 2A2 (Q6PDD0; physiological direction left-to-right; by similarity); Ugt1a7, UDP-glucuronosyltransferase 1A7 (Q6ZQM8; physiological direction left-to-right; by similarity); Ugt2a1, UDP-glucuronosyltransferase 2A1 (Q80X89; physiological direction left-to-right; by similarity); Ugt2a3, UDP-glucuronosyltransferase 2A3 (Q8BWQ1; physiological direction left-to-right; by similarity)
- Rattus norvegicus (Rat): Ugt1a6, UDP-glucuronosyltransferase 1A6 (P08430; physiological direction left-to-right; by similarity); Ugt2b, UDP-glucuronosyltransferase 2B2 (P08541; physiological direction left-to-right; experimental; PMID:2429951); Ugt2b17, UDP-glucuronosyltransferase 2B17 (P08542; physiological direction left-to-right; experimental; PMID:1692835, PMID:18719240); Ugt2b1, UDP-glucuronosyltransferase 2B1 (P09875; physiological direction left-to-right; experimental; PMID:18719240); Ugt2b37, UDP-glucuronosyltransferase 2B37 (P19488; physiological direction left-to-right; experimental; PMID:1692835); Ugt1a2, UDP-glucuronosyltransferase 1-2 (P20720); Ugt2a1, UDP-glucuronosyltransferase 2A1 (P36510; physiological direction left-to-right; by similarity); Ugt2b15, UDP-glucuronosyltransferase 2B15 (P36511; physiological direction left-to-right; experimental; PMID:7574722); Ugt2b7, UDP-glucuronosyltransferase 2B7 (Q62789; physiological direction left-to-right; by similarity); Ugt1a1, UDP-glucuronosyltransferase 1A1 (Q64550; physiological direction left-to-right; by similarity); Ugt1a7, UDP-glucuronosyltransferase 1A7 (Q64633; physiological direction left-to-right; by similarity); Ugt1a8, UDP-glucuronosyltransferase 1A8 (Q64634; physiological direction left-to-right; by similarity); Ugt1a3, UDP-glucuronosyltransferase 1A3 (Q64637; physiological direction left-to-right; by similarity); Ugt1a5, UDP-glucuronosyltransferase 1A5 (Q64638; physiological direction left-to-right; by similarity)
- Caenorhabditis briggsae: ugt-47, Putative UDP-glucuronosyltransferase ugt-47 (A8WLF6; by similarity)
- Caenorhabditis elegans: ugt-60, Putative UDP-glucuronosyltransferase ugt-60 (P34317); ugt-46, Putative UDP-glucuronosyltransferase ugt-46 (Q10941); ugt-48, Putative UDP-glucuronosyltransferase ugt-48 (Q18081); ugt-58, Putative UDP-glucuronosyltransferase ugt-58 (Q20086); ugt-47, Putative UDP-glucuronosyltransferase ugt-47 (Q21706; by similarity); ugt-55, Putative UDP-glucuronosyltransferase ugt-55 (Q22180); ugt-56, Putative UDP-glucuronosyltransferase ugt-56 (Q22181); ugt-50, Putative UDP-glucuronosyltransferase ugt-50 (Q22295)
- Canis lupus familiaris (Dog) (Canis familiaris): UGT2B31, UDP-glucuronosyltransferase 2B31 (Q6K1J1)
- Cavia porcellus (Guinea pig): UGT2A3, UDP-glucuronosyltransferase 2A3 (Q9R110; physiological direction left-to-right; by similarity)
- Macaca fascicularis (Crab-eating macaque) (Cynomolgus monkey): UGT2B9, UDP-glucuronosyltransferase 2B9 (O02663); UGT2B20, UDP-glucuronosyltransferase 2B20 (O77649); UGT2B18, UDP-glucuronosyltransferase 2B18 (O97951); UGT2B30, UDP-glucuronosyltransferase 2B30 (Q8WN97); UGT2B23, UDP-glucuronosyltransferase 2B23 (Q9TSL6); UGT2B19, UDP-glucuronosyltransferase 2B19 (Q9XT55)
- Macaca mulatta (Rhesus macaque): UGT2B33, UDP-glucuronosyltransferase 2B33 (Q9GLD9)
- Oryctolagus cuniculus (Rabbit): UGT2B16, UDP-glucuronosyltransferase 2B16 (O19103); UGT2B13, UDP-glucuronosyltransferase 2B13 (P36512); UGT2B14, UDP-glucuronosyltransferase 2B14 (P36513); UGT2C1, UDP-glucuronosyltransferase 2C1 (P36514); UGT1, UDP-glucuronosyltransferase 1A6 (Q28611; physiological direction left-to-right; by similarity); Ugt1a4, UDP-glucuronosyltransferase 1A4 (Q28612; physiological direction left-to-right; by similarity)
- Pleuronectes platessa (European plaice): ugt3, UDP-glucuronosyltransferase (Q91280)
- Pongo abelii (Sumatran orangutan) (Pongo pygmaeus abelii): UGT2A3, UDP-glucuronosyltransferase 2A3 (Q5RFJ3; physiological direction left-to-right; by similarity)

Literature: PMID:18004206, PMID:111930, PMID:17442341, PMID:20610558, PMID:3931633, PMID:6404284, PMID:25122154, PMID:11300766, PMID:18004212
